Heme A biosynthesis in Staphylococcus haemolyticus (strain JCSC1435)

Class: Porphyrin-containing compound metabolism

Sub-pathway: heme A from heme O
Step 1 of 1: Heme A synthase, gene ctaA (SH1837), UniProt Q4L5C9, EC 1.17.99.9
  Fe(II)-heme o + 2 A + H2O => Fe(II)-heme a + 2 AH2 [RHEA:63388]
  Cofactors: heme b
  Location: Cell membrane; Multi-pass membrane protein
  Function: Catalyzes the conversion of heme O to heme A by two successive hydroxylations of the methyl group at C8. The first hydroxylation forms heme I, the second hydroxylation results in an unstable dihydroxymethyl group, which spontaneously dehydrates, resulting in the formyl group of heme A.
  Evidence for the pathway: by sequence model
